Organism: Homo sapiens
Category: Metabolite Pathway / Drug Action

Compounds and other labels in the diagram:
Docosanol

Pathway: Docosanol Drug Metabolism Action Pathway (SMP0143078)